Classical Complement Pathway
Source: PathBank, through Pathway Commons. Organism: Homo sapiens.
Genes (15): C1QA, C1QB, C1QC, C1R, C1S, C2, C3, C4A, C4B, C4B_2, C5, C6, C7, C8A, C9
The pairs below are inferred automatically from reactions and complexes. Any citations are for those, not for the pair itself.

Relations between its molecules:
Found in complexes with one another: C2, C3, C4B, C5, C6.
Found in complexes with one another: C2, C3, C4B_2, C5, C6.
Found in complexes with one another: C5, C6, C7, C8A, C9 [PMID 14681455, 26489954, 26841837, 30552328, 34667172].
Found in complexes with one another: C4A, C4B.
Found in complexes with one another: C4A, C4B_2.
Found in complexes with one another: C1QA, C1QB, C1QC, C1R, C1S [PMID 938474, 14681455, 18250442, 20548024, 22536204, 26489954 and 4 more].
Each of C1QA, C1QB, C1QC, C1R, C1S interacts with C2, C4A, C4B, C4B_2.